# 4,4'-Dihydroxybiphenyl
KEGG compound C14297
Also called: 4,4'-Biphenyldiol

Properties:
  Formula: C12H10O2
  Exact mass: 186.0681
  Mol weight: 186.21

Cross-references:
  CAS: 92-88-6
  PubChem: 17395297
  PDB-CCD: 4HB[PDBj]
  NIKKAJI: J45.978J
